MNXR167939: reaction in the MetaNetX namespace

Reaction: 1-hexadecanoyl-2-(9Z)-octadecenoyl-3-octadecanoyl-sn-glycerol + H2O = H(+) + octadecanoate + 1-hexadecanoyl-2-(9Z-octadecenoyl)-sn-glycerol
Mass and charge balanced.

The same reaction in each source database:
- Rhea 41111: 1-hexadecanoyl-2-(9Z)-octadecenoyl-3-octadecanoyl-sn-glycerol + H2O = 1-hexadecanoyl-2-(9Z-octadecenoyl)-sn-glycerol + octadecanoate + H(+)
